# C1b-C1c:*-N1a:C1b+C6a-C1b+C6a
KEGG reaction class RC02368 (atom-type changes at the reaction centre, the different atoms and the matched atoms)

[Substrate-product pairs]
* 3,4-Dihydroxy-L-phenylalanine / 3,4-Dihydroxyphenylpropanoate

[Reactions]
* 3,4-Dihydroxy-L-phenylalanine + NADH + H+ <=> 3,4-Dihydroxyphenylpropanoate + NAD+ + Ammonia (R08846)
